Reaction: an acetyl-[acp domain within a fatty acid synthase] + malonyl-CoA + H(+) = CO2 + CoA + O-(S-3-oxobutanoylpantetheine-4'-phosphoryl)-L-serine residue
Mass and charge balanced.

The same reaction in each source database:
- MetaCyc: malonyl-CoA + an acetyl-[acp domain within a fatty acid synthase] + H+ => an acetoacetyl-[acp domain within a fatty acid synthase] + coenzyme A + CO2

Names: fatty-acid synthase system; fatty-acyl-CoA synthase system
EC numbers: 2.3.1.85 (fatty-acid synthase system); 2.3.1.86 (fatty-acyl-CoA synthase system)
Source identifiers: MetaCyc RXN66-613
MetaNetX MNXR165361
